EC 2.4.1.192: nuatigenin 3beta-glucosyltransferase

Class: Transferases (EC 2.-.-.-) > Glycosyltransferases (EC 2.4.-.-) > Hexosyltransferases (EC 2.4.1.-)
Reaction catalysed:
- nuatigenin + UDP-alpha-D-glucose = nuatigenin 3-beta-D-glucopyranoside + UDP + H(+)
Rhea reactions: nuatigenin + UDP-alpha-D-glucose = nuatigenin 3-beta-D-glucopyranoside + UDP + H(+) (RHEA:19329)
Comments:
- Some other sapogenins can act as glucosyl acceptors.
- Involved in the biosynthesis of plant saponins.
- Not identical with EC 2.4.1.173 or EC 2.4.1.193.

Swiss-Prot proteins (1 in 1 organisms):
- Solanum aculeatissimum (Dutch eggplant) (Solanum khasianum): GT4A (Q5H861)
